The role of CXXC5 and molecular mechanism of KY19382 in longitudinal bone growth
CXXC5 mediates growth plate senescence and is a target for enhancement of longitudinal bone growth. Sehee Choi, et al. Life Sci Alliance. 2019 Apr;2(2):e201800254. PMC6458850, F6

(A) A proposed model for the role of CXXC5 in the growth plate. With pubertal progression, estrogen, which increases during sexual maturation, induces CXXC5 expression and subsequently inhibits the Wnt/β-catenin pathway, resulting in growth plate senescence. (B) A working model of KY19382 for the stimulation of longitudinal bone growth. In activating Wnt/β-catenin signaling, KY19382 functions as a dual-targeting compound by 1) inactivating GSK3β and 2) inhibiting CXXC5–DVL interaction, which results in the delaying of growth plate senescence and the promotion of longitudinal bone growth. PPI, protein–protein interaction.

Text mining of the figure suggests these Homo sapiens genes: CTNNB1, CXXC5, GSK3B
Text mining of the figure suggests these Mus musculus genes: Ctnnb1, Cxxc5, Gsk3b
